HIST1H1E: innate immunity interactions
Curated in InnateDB. Organism: Homo sapiens.

- RNF2 (RING1B) physically associates with HIST1H1E (physical association). coimmunoprecipitation, epithelial cell, prostate gland, PMID 24457600